Brain development enabled by hecw2a Drer
GO-CAM causal activity model. Organism: Danio rerio.
Gene products: hecw2a

Activities:
1. activity of hecw2a [mutant phenotype: PMID 33205896]
   is causally upstream of or within brain development [mutant phenotype: PMID 33205896]
Other statements:
- brain development
- hecw2a
- molecular_function